Reaction: CO2 + Reduced-hydrogenase-3 = formate + Oxidized-hydrogenase-3
Not balanced or not checked.
Compounds:
- CO2 (MNXM13; chebi:16526), CO2, charge 0, SMILES O=C=O
- Reduced-hydrogenase-3 (MNXM727851; seedM:cpd28085), C3HFeN2NiOS4*4, charge 4, SMILES [*]S[Ni+2]12(S[*])[H-][Fe+2](C#N)(C#N)(C#[O+])([S]1[*])[S]2[*]
- formate (MNXM39; chebi:15740), CHO2, charge -1, SMILES [H]C(=O)[O-]
- Oxidized-hydrogenase-3 (MNXM727563; seedM:cpd27760), C3H6FeN2NiOS4*4, charge 6, SMILES [*]S~[Ni+3]1(~S[*])S([*])~[Fe+2](~C#N)(~C#N)(~C#[O+])~S~1[*]

The same reaction in each source database:
- ModelSEED: Formate + Oxidized-hydrogenase-3 = CO2 + Reduced-hydrogenase-3

Names: RXN-12274.c
EC numbers: 1.1.7.-
Source identifiers: ModelSEED rxn22734
MetaNetX MNXR176352
